Inside-out signaling recruits Talin-1 and Kindlin-3 to B2 integrin
β2 Integrin Signaling Cascade in Neutrophils: More Than a Single Function. Panagiota Bouti, et al. Front Immunol. 2020;11:619925. PMC7930317, F1

Inside-out signaling recruits Talin-1 and Kindlin-3 to β2 integrin. Upon stimulation of neutrophils with chemokines, both Talin-1 and Kindlin-3 become rapidly recruited to activate β2 integrins. This can be divided into two pathways for Talin-1 and Kindlin-3. For Talin-1 recruitment (A), GPCRs engage with their ligands which causes the heterotrimeric G-proteins to split into Gα and Gβγ. This initiates the activation of PLC by Gα i, and Gβγ. Signaling through the second messengers’ calcium which is released from the endoplasmic reticulum by IP3 and diacylglycerol (DAG) is a critical element in many biological systems. Integration of calcium and DAG signals has been suggested to occur primarily through protein kinase C (PKC) family members, which bind both calcium and DAG. An alternative pathway involves CalDAG-GEF1, which has structural features (calcium-binding EF hands and DAG-binding C1 domains) and functions in calcium and DAG signal integration. This GEF activates RAP1, which then results into activation of RIAM and binding of RIAM to Talin-1. Together with catalyzation of PIP into PI(4,5)P2 by PIP5Kγ90 through the PKC-PLD-Arf6 axis, these events recruit Talin-1 to β2 integrin, thus extending the integrin from the bent conformation. Gβγ is also involved in Kindlin-3 recruitment (B). In addition to activating PLC, Gβγ also activates PI3K, which generates PI(3,4,5)P3. This allows recruitment of Kindlin-3 to β2 integrin. Binding of Kindlin-3 after Talin-1 binding activates extended β2 integrins. Note that the Kindlin-3 recruitment cascade might not be complete.

Text mining of the figure suggests these Mus musculus genes: Arf6, Ilk, pc, pk
